MNXR156032: D-xylonate transport via diffusion (extracellular)

Reaction: D-xylonate (MNXM1105052) [side 1] = D-xylonate (MNXM1105052) [side 2]
Mass and charge balanced. Transport between compartments.
Compounds:
- D-xylonate (MNXM1105052; chebi:17746), C5H9O6, charge -1, SMILES O=C([O-])[C@H](O)[C@@H](O)[C@H](O)CO

The same reaction in each source database:
- BiGG DXYLONtex (D-xylonate transport via diffusion (extracellular)): D-Xylonate [periplasm] = D-Xylonate [extracellular]
- BiGG DXYLONtpp (D-xylonate reversible tranposrt (periplasm)): D-Xylonate [cytosol] = D-Xylonate [periplasm]
- BiGG EX_dxylnt_e (D-Xylonate exchange): D-Xylonate [model boundary] = D-Xylonate [extracellular]
- MetaCyc TRANS-RXN-361: D-xylonate [inside] <=> D-xylonate [outside]
- ModelSEED rxn42336: D-xylonate [inside] = D-xylonate [outside]
